# TDRD3
Organism: Homo sapiens

Complexes listed under this subunit:
1. TDRD3 x8 [PDB; PDB:5gvd, PDB:3pnw, PDB:6v9t]
2. TOP3B-c complex: TOP3B x2, TDRD3 x2 [CORUM, ComplexPortal, PDB, hu.MAP, hu.MAP3; PMID 14755292, 29471495; PDB:9cal, PDB:9cah, PDB:9cag, PDB:9cak, PDB:9c9w, PDB:9ca0, PDB:9caj, PDB:5gve]